SF3A3 (splicing factor 3a, subunit 3, 60kDa)
Signalling relations curated in SPIKE. Organism: Homo sapiens.

Member of: SF3A (complex)
Interacts with: SF3A1 (IP) [PMID 16189514]; SMNDC1 (IP) [PMID 17353931]; ADAP1 (IP) [PMID 16189514]; CCDC85B (Y2H) [PMID 16189514]; PUF60 (IP) [PMID 17353931]; FTSJ1 (IP) [PMID 17353931]; WBP4 [PMID 16055720]; SF3A2 [PMID 17332742]